Magnetite Nanoparticles (part 3 of 6)
Mus musculus, Comparative Toxicogenomics Database, MeSH D058185

- [Succimer co-treated with Magnetite Nanoparticles] affects the expression of GSK3B mRNA (PMID 26378955)
- [Succimer co-treated with Magnetite Nanoparticles] results in increased expression of GSN mRNA (PMID 26378955)
- [Succimer binds to Magnetite Nanoparticles] which results in increased expression of GSTA1 mRNA (PMID 21641980)
- [Succimer binds to Magnetite Nanoparticles] which results in increased expression of GSTA2 mRNA (PMID 21641980)
- [Succimer binds to Magnetite Nanoparticles] which results in decreased expression of GTF3C2 mRNA (PMID 21641980)
- [Succimer binds to Magnetite Nanoparticles] which results in increased expression of H1F2 mRNA (PMID 21641980)
- [Succimer binds to Magnetite Nanoparticles] which results in increased expression of H2AC7 mRNA (PMID 21641980)
- [Succimer binds to Magnetite Nanoparticles] which results in increased expression of H2BC4 mRNA (PMID 21641980)
- [Magnetite Nanoparticles co-treated with ferric oxide] results in increased expression of H2-EB1 mRNA (PMID 20540983)
- [Succimer binds to Magnetite Nanoparticles] which results in increased expression of H2-EB1 mRNA (PMID 21641980)
- [Magnetite Nanoparticles co-treated with ferric oxide] results in increased expression of H2-T22 mRNA (PMID 20540983)
- [Magnetite Nanoparticles co-treated with ferric oxide] results in increased expression of H2-T23 mRNA (PMID 20540983)
- [Succimer binds to Magnetite Nanoparticles] which results in increased expression of H2-T23 mRNA (PMID 21641980)
- [Succimer binds to Magnetite Nanoparticles] which results in increased expression of H2-T24 mRNA (PMID 21641980)
- [Succimer binds to Magnetite Nanoparticles] which results in increased expression of H3C15 mRNA (PMID 21641980)
- [Succimer binds to Magnetite Nanoparticles] which results in decreased expression of H3F3B mRNA (PMID 21641980)
- [Succimer binds to Magnetite Nanoparticles] which results in increased expression of H4C1 mRNA (PMID 21641980)
- [Succimer binds to Magnetite Nanoparticles] which results in decreased expression of H60A mRNA (PMID 21641980)
- [Succimer co-treated with Magnetite Nanoparticles] results in decreased expression of HAGHL mRNA (PMID 26378955)
- [Succimer binds to Magnetite Nanoparticles] which results in increased expression of HAO1 mRNA (PMID 21641980)
- [Succimer binds to Magnetite Nanoparticles] which results in decreased expression of HAUS6 mRNA (PMID 21641980)
- [Succimer binds to Magnetite Nanoparticles] which results in decreased expression of HAVCR2 mRNA (PMID 21641980)
- [Succimer co-treated with Magnetite Nanoparticles] results in decreased expression of HBB-Y mRNA (PMID 26378955)
- [Succimer binds to Magnetite Nanoparticles] which results in increased expression of HBEGF mRNA (PMID 21641980)
- [Succimer binds to Magnetite Nanoparticles] which results in increased expression of HCAR2 mRNA (PMID 21641980)
- [Succimer binds to Magnetite Nanoparticles] which results in increased expression of HDC mRNA (PMID 21641980)
- [Succimer co-treated with Magnetite Nanoparticles] results in decreased expression of HECTD1 mRNA (PMID 26378955)
- [Succimer binds to Magnetite Nanoparticles] which results in decreased expression of HELLS mRNA (PMID 21641980)
- [Succimer binds to Magnetite Nanoparticles] which results in decreased expression of HELZ mRNA (PMID 21641980)
- [Succimer co-treated with Magnetite Nanoparticles] results in decreased expression of HELZ mRNA (PMID 26378955)
- [Succimer binds to Magnetite Nanoparticles] which results in decreased expression of HIP1 mRNA (PMID 21641980)
- [Succimer co-treated with Magnetite Nanoparticles] results in decreased expression of HIP1 mRNA (PMID 26378955)
- [Succimer binds to Magnetite Nanoparticles] which results in decreased expression of HIVEP1 mRNA (PMID 21641980)
- [Succimer co-treated with Magnetite Nanoparticles] results in decreased expression of HIVEP1 mRNA (PMID 26378955)
- [Succimer binds to Magnetite Nanoparticles] which results in increased expression of HIVEP3 mRNA (PMID 21641980)
- [Succimer co-treated with Magnetite Nanoparticles] results in increased expression of HIVEP3 mRNA (PMID 26378955)
- [Succimer binds to Magnetite Nanoparticles] which results in increased expression of HK3 mRNA (PMID 21641980)
- [Succimer binds to Magnetite Nanoparticles] which results in decreased expression of HMGB1-PS7 mRNA (PMID 21641980)
- [Succimer binds to Magnetite Nanoparticles] which results in decreased expression of HMGB2 mRNA (PMID 21641980)
- [Succimer binds to Magnetite Nanoparticles] which results in decreased expression of HMGCS1 mRNA (PMID 21641980)
- [Succimer binds to Magnetite Nanoparticles] which results in decreased expression of HMMR mRNA (PMID 21641980)
- [Succimer binds to Magnetite Nanoparticles] which results in increased expression of HMOX1 mRNA (PMID 21641980)
- [Succimer co-treated with Magnetite Nanoparticles] results in increased expression of HMOX1 mRNA (PMID 26378955)
- [Succimer binds to Magnetite Nanoparticles] which results in increased expression of HMX2 mRNA (PMID 21641980)
- [Succimer binds to Magnetite Nanoparticles] which results in decreased expression of HNRNPA2B1 mRNA (PMID 21641980)
- [Succimer binds to Magnetite Nanoparticles] which results in decreased expression of HNRNPA3 mRNA (PMID 21641980)
- [Succimer binds to Magnetite Nanoparticles] which results in decreased expression of HNRNPDL mRNA (PMID 21641980)
- [Succimer binds to Magnetite Nanoparticles] which results in decreased expression of HNRNPH1 mRNA (PMID 21641980)
- [Succimer co-treated with Magnetite Nanoparticles] results in decreased expression of HNRNPH1 mRNA (PMID 26378955)
- [Succimer binds to Magnetite Nanoparticles] which results in decreased expression of HNRNPH3 mRNA (PMID 21641980)
- [Succimer binds to Magnetite Nanoparticles] which results in decreased expression of HPGDS mRNA (PMID 21641980)
- [Succimer binds to Magnetite Nanoparticles] which results in decreased expression of HSP90B1 mRNA (PMID 21641980)
- [Magnetite Nanoparticles co-treated with ferric oxide] results in increased expression of HSPA1A mRNA (PMID 20540983)
- [Succimer binds to Magnetite Nanoparticles] which results in decreased expression of HSPA1B mRNA (PMID 21641980)
- [Succimer co-treated with Magnetite Nanoparticles] results in decreased expression of HSPA1B mRNA (PMID 26378955)
- [Succimer binds to Magnetite Nanoparticles] which results in decreased expression of HSPA4 mRNA (PMID 21641980)
- [Magnetite Nanoparticles co-treated with ferric oxide] results in increased expression of HSPA8 mRNA (PMID 20540983)
- [Succimer binds to Magnetite Nanoparticles] which results in increased expression of HUNK mRNA (PMID 21641980)
- [Succimer binds to Magnetite Nanoparticles] which results in decreased expression of HYCC1 mRNA (PMID 21641980)
- [Succimer binds to Magnetite Nanoparticles] which results in decreased expression of HYCC2 mRNA (PMID 21641980)
- [Succimer binds to Magnetite Nanoparticles] which results in increased expression of ICAM1 mRNA (PMID 21641980)
- [Magnetite Nanoparticles co-treated with Succimer] affects the expression of ID1 mRNA (PMID 25522732)
- [Magnetite Nanoparticles co-treated with Succimer] affects the expression of ID2 mRNA (PMID 25522732)
- [Magnetite Nanoparticles co-treated with Succimer] results in decreased expression of ID3 mRNA (PMID 25522732)
- [Succimer binds to Magnetite Nanoparticles] which results in decreased expression of ID3 mRNA (PMID 21641980)
- [Succimer co-treated with Magnetite Nanoparticles] results in decreased expression of ID3 mRNA (PMID 26378955)
- [Magnetite Nanoparticles co-treated with Succimer] affects the expression of ID4 mRNA (PMID 25522732)
- [Succimer co-treated with Magnetite Nanoparticles] results in decreased expression of IDE mRNA (PMID 26378955)
- [Succimer binds to Magnetite Nanoparticles] which results in decreased expression of IDI1 mRNA (PMID 21641980)
- [Succimer co-treated with Magnetite Nanoparticles] results in decreased expression of IDI1 mRNA (PMID 26378955)
- [Succimer binds to Magnetite Nanoparticles] which results in increased expression of IER3 mRNA (PMID 21641980)
- [Succimer binds to Magnetite Nanoparticles] which results in increased expression of IFI202B mRNA (PMID 21641980)
- [Succimer binds to Magnetite Nanoparticles] which results in increased expression of IFI203 mRNA (PMID 21641980)
- [Succimer binds to Magnetite Nanoparticles] which results in decreased expression of IFI213 mRNA (PMID 21641980)
- [Succimer binds to Magnetite Nanoparticles] which results in increased expression of IFI27L2A mRNA (PMID 21641980)
- [Succimer binds to Magnetite Nanoparticles] which results in increased expression of IFI35 mRNA (PMID 21641980)
- [Succimer binds to Magnetite Nanoparticles] which results in increased expression of IFI44 mRNA (PMID 21641980)
- [Succimer binds to Magnetite Nanoparticles] which results in increased expression of IFI44L mRNA (PMID 21641980)
- [Succimer binds to Magnetite Nanoparticles] which results in increased expression of IFIH1 mRNA (PMID 21641980)
- [Succimer co-treated with Magnetite Nanoparticles] results in increased expression of IFIH1 mRNA (PMID 26378955)
- [Succimer binds to Magnetite Nanoparticles] which results in increased expression of IFIT1 mRNA (PMID 21641980)
- [Succimer binds to Magnetite Nanoparticles] which results in increased expression of IFIT3 mRNA (PMID 21641980)
- [Succimer binds to Magnetite Nanoparticles] which results in decreased expression of IFNAR2 mRNA (PMID 21641980)
- [Succimer co-treated with Magnetite Nanoparticles] results in decreased expression of IFT57 mRNA (PMID 26378955)
- [Succimer binds to Magnetite Nanoparticles] which results in decreased expression of IFT74 mRNA (PMID 21641980)
- [Succimer binds to Magnetite Nanoparticles] which results in decreased expression of IFT80 mRNA (PMID 21641980)
- [Succimer binds to Magnetite Nanoparticles] which results in decreased expression of IGF1 mRNA (PMID 21641980)
- [Succimer co-treated with Magnetite Nanoparticles] results in decreased expression of IGF1 mRNA (PMID 26378955)
- [Succimer binds to Magnetite Nanoparticles] which results in increased expression of IGF2BP2 mRNA (PMID 21641980)
- [Succimer binds to Magnetite Nanoparticles] which results in decreased expression of IGFBP4 mRNA (PMID 21641980)
- [Succimer co-treated with Magnetite Nanoparticles] results in decreased expression of IGFBP4 mRNA (PMID 26378955)
- [Succimer co-treated with Magnetite Nanoparticles] results in increased expression of IGFBP5 mRNA (PMID 26378955)
- [Succimer co-treated with Magnetite Nanoparticles] results in decreased expression of IGFBP6 mRNA (PMID 26378955)
- [Succimer binds to Magnetite Nanoparticles] which results in decreased expression of IGK-V1 mRNA (PMID 21641980)
- [Succimer binds to Magnetite Nanoparticles] which results in increased expression of IGLC2 mRNA (PMID 21641980)
- [Succimer binds to Magnetite Nanoparticles] which results in increased expression of IGSF3 mRNA (PMID 21641980)
- [Succimer binds to Magnetite Nanoparticles] which results in decreased expression of IGSF6 mRNA (PMID 21641980)
- [Succimer binds to Magnetite Nanoparticles] which results in increased expression of IGTP mRNA (PMID 21641980)
- [Succimer co-treated with Magnetite Nanoparticles] results in decreased expression of IHH mRNA (PMID 26378955)
- [Succimer binds to Magnetite Nanoparticles] which results in increased expression of IKBKE mRNA (PMID 21641980)
- [Succimer binds to Magnetite Nanoparticles] which results in increased expression of IKBKG mRNA (PMID 21641980)
- [Succimer co-treated with Magnetite Nanoparticles] results in increased expression of IKBKG mRNA (PMID 26378955)
- [Succimer co-treated with Magnetite Nanoparticles] results in decreased expression of IKZF5 mRNA (PMID 26378955)
- [Succimer binds to Magnetite Nanoparticles] which results in decreased expression of IL13RA1 mRNA (PMID 21641980)
- [Succimer binds to Magnetite Nanoparticles] which results in increased expression of IL13RA2 mRNA (PMID 21641980)
- [Succimer binds to Magnetite Nanoparticles] which results in increased expression of IL18RAP mRNA (PMID 21641980)
- [Succimer binds to Magnetite Nanoparticles] which results in increased expression of IL1B mRNA (PMID 21641980)
- [Succimer binds to Magnetite Nanoparticles] which results in increased expression of IL1RL1 mRNA (PMID 21641980)
- [Succimer binds to Magnetite Nanoparticles] which results in increased expression of IL1RN mRNA (PMID 21641980)
- [Magnetite Nanoparticles co-treated with ferric oxide] results in increased expression of IL2 protein (PMID 20540983)
- [Magnetite Nanoparticles co-treated with ferric oxide] results in increased expression of IL4 protein (PMID 20540983)
- [Succimer binds to Magnetite Nanoparticles] which results in increased expression of IL4I1 mRNA (PMID 21641980)
- [Magnetite Nanoparticles co-treated with ferric oxide] results in increased expression of IL5 protein (PMID 20540983)
- [Magnetite Nanoparticles co-treated with ferric oxide] results in increased expression of IL6 protein (PMID 20540983)
- [Succimer binds to Magnetite Nanoparticles] which results in decreased expression of IL6RA mRNA (PMID 21641980)
- [Succimer binds to Magnetite Nanoparticles] which results in decreased expression of IL6ST mRNA (PMID 21641980)
- [Succimer binds to Magnetite Nanoparticles] which results in decreased expression of INPP5D mRNA (PMID 21641980)
- [Succimer binds to Magnetite Nanoparticles] which results in decreased expression of INSIG1 mRNA (PMID 21641980)
- [Succimer binds to Magnetite Nanoparticles] which results in increased expression of IRAK2 mRNA (PMID 21641980)
- [Succimer binds to Magnetite Nanoparticles] which results in increased expression of IRF4 mRNA (PMID 21641980)
- [Succimer binds to Magnetite Nanoparticles] which results in increased expression of IRF7 mRNA (PMID 21641980)
- [Succimer binds to Magnetite Nanoparticles] which results in increased expression of IRF9 mRNA (PMID 21641980)
- [Succimer binds to Magnetite Nanoparticles] which results in increased expression of IRGM1 mRNA (PMID 21641980)
- [Succimer binds to Magnetite Nanoparticles] which results in increased expression of IRGM2 mRNA (PMID 21641980)
- [Succimer binds to Magnetite Nanoparticles] which results in increased expression of ISG15 mRNA (PMID 21641980)
- [Succimer binds to Magnetite Nanoparticles] which results in increased expression of ISG20 mRNA (PMID 21641980)
- [Succimer co-treated with Magnetite Nanoparticles] results in increased expression of ISG20 mRNA (PMID 26378955)
- [Succimer binds to Magnetite Nanoparticles] which results in decreased expression of ITGA4 mRNA (PMID 21641980)
- [Succimer co-treated with Magnetite Nanoparticles] results in decreased expression of ITGA4 mRNA (PMID 26378955)
- [Succimer binds to Magnetite Nanoparticles] which results in increased expression of ITGAV mRNA (PMID 21641980)
- [Succimer co-treated with Magnetite Nanoparticles] results in increased expression of ITGAV mRNA (PMID 26378955)
- [Succimer binds to Magnetite Nanoparticles] which results in increased expression of ITGAX mRNA (PMID 21641980)
- [Succimer co-treated with Magnetite Nanoparticles] results in increased expression of ITGAX mRNA (PMID 26378955)
- [Succimer binds to Magnetite Nanoparticles] which results in decreased expression of ITGB5 mRNA (PMID 21641980)
- [Succimer binds to Magnetite Nanoparticles] which results in increased expression of ITGB7 mRNA (PMID 21641980)
- [Succimer co-treated with Magnetite Nanoparticles] results in decreased expression of ITPR2 mRNA (PMID 26378955)
- [Succimer co-treated with Magnetite Nanoparticles] results in decreased expression of ITSN2 mRNA (PMID 26378955)
- [Succimer binds to Magnetite Nanoparticles] which results in decreased expression of JADE1 mRNA (PMID 21641980)
- [Succimer binds to Magnetite Nanoparticles] which results in increased expression of JADE2 mRNA (PMID 21641980)
- [Succimer binds to Magnetite Nanoparticles] which results in increased expression of JAK2 mRNA (PMID 21641980)
- [Succimer co-treated with Magnetite Nanoparticles] results in increased expression of JAK2 mRNA (PMID 26378955)
- [Succimer binds to Magnetite Nanoparticles] which results in increased expression of JDP2 mRNA (PMID 21641980)
- [Succimer binds to Magnetite Nanoparticles] which results in decreased expression of JMJD1C mRNA (PMID 21641980)
- [Succimer co-treated with Magnetite Nanoparticles] results in decreased expression of JMJD1C mRNA (PMID 26378955)
- [Succimer binds to Magnetite Nanoparticles] which results in decreased expression of KANK2 mRNA (PMID 21641980)
- [Succimer binds to Magnetite Nanoparticles] which results in decreased expression of KAT7 mRNA (PMID 21641980)
- [Succimer binds to Magnetite Nanoparticles] which results in decreased expression of KBTBD11 mRNA (PMID 21641980)
- [Succimer binds to Magnetite Nanoparticles] which results in decreased expression of KBTBD7 mRNA (PMID 21641980)
- [Succimer binds to Magnetite Nanoparticles] which results in decreased expression of KCNQ1OT1 mRNA (PMID 21641980)
- [Succimer binds to Magnetite Nanoparticles] which results in increased expression of KCTD12 mRNA (PMID 21641980)
- [Succimer co-treated with Magnetite Nanoparticles] affects the expression of KDM5A mRNA (PMID 26378955)
- [Succimer binds to Magnetite Nanoparticles] which results in decreased expression of KDM7A mRNA (PMID 21641980)
- [Succimer binds to Magnetite Nanoparticles] which results in decreased expression of KIF11 mRNA (PMID 21641980)
- [Succimer binds to Magnetite Nanoparticles] which results in decreased expression of KIF20B mRNA (PMID 21641980)
- [Succimer binds to Magnetite Nanoparticles] which results in decreased expression of KIF21B mRNA (PMID 21641980)
- [Succimer binds to Magnetite Nanoparticles] which results in increased expression of KIF3C mRNA (PMID 21641980)
- [Succimer binds to Magnetite Nanoparticles] which results in decreased expression of KIF5B mRNA (PMID 21641980)
- [Succimer binds to Magnetite Nanoparticles] which results in decreased expression of KIFC3 mRNA (PMID 21641980)
- [Succimer binds to Magnetite Nanoparticles] which results in decreased expression of KLF4 mRNA (PMID 21641980)
- [Succimer co-treated with Magnetite Nanoparticles] results in decreased expression of KLF4 mRNA (PMID 26378955)
- [Succimer co-treated with Magnetite Nanoparticles] affects the expression of KLF6 mRNA (PMID 26378955)
- [Succimer binds to Magnetite Nanoparticles] which results in decreased expression of KLF7 mRNA (PMID 21641980)
- [Succimer co-treated with Magnetite Nanoparticles] affects the expression of KLF7 mRNA (PMID 26378955)
- [Succimer binds to Magnetite Nanoparticles] which results in decreased expression of KMT2E mRNA (PMID 21641980)
- [Succimer binds to Magnetite Nanoparticles] which results in decreased expression of KRR1 mRNA (PMID 21641980)
- [Succimer binds to Magnetite Nanoparticles] which results in increased expression of KRTAP19-9B mRNA (PMID 21641980)
- [Succimer binds to Magnetite Nanoparticles] which results in increased expression of LAYN mRNA (PMID 21641980)
- [Succimer binds to Magnetite Nanoparticles] which results in increased expression of LCK mRNA (PMID 21641980)
- [Succimer co-treated with Magnetite Nanoparticles] results in increased expression of LCK mRNA (PMID 26378955)
- Deferoxamine affects the reaction [Magnetite Nanoparticles results in increased expression of LCN2 mRNA] (PMID 23086747)
- [Magnetite Nanoparticles co-treated with Succimer] results in increased expression of LCN2 mRNA (PMID 25522732)
- [Polyethyleneimine co-treated with Magnetite Nanoparticles] results in increased expression of LCN2 mRNA (PMID 26378955)
- [Succimer binds to Magnetite Nanoparticles] which results in increased expression of LCN2 mRNA (PMID 21641980, 23086747)
- [Succimer co-treated with Magnetite Nanoparticles] results in increased expression of LCN2 mRNA (PMID 26378955)
- [Succimer co-treated with Magnetite Nanoparticles] results in decreased expression of LDLRAD3 mRNA (PMID 26378955)
- [Succimer binds to Magnetite Nanoparticles] which results in decreased expression of LEMD3 mRNA (PMID 21641980)
- [Succimer co-treated with Magnetite Nanoparticles] results in increased expression of LFNG mRNA (PMID 26378955)
- [Succimer binds to Magnetite Nanoparticles] which results in increased expression of LGALS9 mRNA (PMID 21641980)
- [Succimer co-treated with Magnetite Nanoparticles] results in increased expression of LGALS9 mRNA (PMID 26378955)
- [Succimer binds to Magnetite Nanoparticles] which results in increased expression of LIF mRNA (PMID 21641980)
- [Succimer co-treated with Magnetite Nanoparticles] results in decreased expression of LIMS1 mRNA (PMID 26378955)
- [Succimer binds to Magnetite Nanoparticles] which results in increased expression of LIMS2 mRNA (PMID 21641980)
- [Succimer co-treated with Magnetite Nanoparticles] results in increased expression of LIMS2 mRNA (PMID 26378955)
- [Succimer co-treated with Magnetite Nanoparticles] results in increased expression of LMCD1 mRNA (PMID 26378955)
- [Succimer binds to Magnetite Nanoparticles] which results in decreased expression of LNCPINT mRNA (PMID 21641980)
- [Succimer co-treated with Magnetite Nanoparticles] results in decreased expression of LNPEP mRNA (PMID 26378955)
- [Succimer binds to Magnetite Nanoparticles] which results in increased expression of LPAR1 mRNA (PMID 21641980)
- [Succimer binds to Magnetite Nanoparticles] which results in decreased expression of LRP1 mRNA (PMID 21641980)
- [Succimer co-treated with Magnetite Nanoparticles] results in decreased expression of LRP1 mRNA (PMID 26378955)
- [Succimer binds to Magnetite Nanoparticles] which results in decreased expression of LRRC8C mRNA (PMID 21641980)
- [Succimer binds to Magnetite Nanoparticles] which results in decreased expression of LSM1 mRNA (PMID 21641980)
- [Succimer binds to Magnetite Nanoparticles] which results in decreased expression of LSM8 mRNA (PMID 21641980)
- [Succimer binds to Magnetite Nanoparticles] which results in decreased expression of LSP1 mRNA (PMID 21641980)
- [Succimer binds to Magnetite Nanoparticles] which results in decreased expression of LSS mRNA (PMID 21641980)
- [Succimer binds to Magnetite Nanoparticles] which results in increased expression of LTB mRNA (PMID 21641980)
- [Succimer binds to Magnetite Nanoparticles] which results in decreased expression of LUC7L2 mRNA (PMID 21641980)
- [Succimer binds to Magnetite Nanoparticles] which results in decreased expression of LUC7L3 mRNA (PMID 21641980)
- [Succimer binds to Magnetite Nanoparticles] which results in decreased expression of MAFB mRNA (PMID 21641980)
- [Succimer binds to Magnetite Nanoparticles] which results in increased expression of MAGI2 mRNA (PMID 21641980)
- [Succimer binds to Magnetite Nanoparticles] which results in decreased expression of MALAT1 mRNA (PMID 21641980)
- [Succimer binds to Magnetite Nanoparticles] which results in decreased expression of MALT1 mRNA (PMID 21641980)
- [Succimer binds to Magnetite Nanoparticles] which results in increased expression of MALT1 mRNA (PMID 21641980)
- [Succimer co-treated with Magnetite Nanoparticles] affects the expression of MALT1 mRNA (PMID 26378955)
- [Succimer co-treated with Magnetite Nanoparticles] results in decreased expression of MAP3K2 mRNA (PMID 26378955)
- [Succimer binds to Magnetite Nanoparticles] which results in decreased expression of MAP3K5 mRNA (PMID 21641980)
- [Succimer co-treated with Magnetite Nanoparticles] results in decreased expression of MAP3K5 mRNA (PMID 26378955)
- [Succimer binds to Magnetite Nanoparticles] which results in decreased expression of MAPK1IP1L mRNA (PMID 21641980)
- [Succimer binds to Magnetite Nanoparticles] which results in decreased expression of MAPK8 mRNA (PMID 21641980)
- [Succimer co-treated with Magnetite Nanoparticles] results in decreased expression of MAPK8 mRNA (PMID 26378955)
- [Succimer binds to Magnetite Nanoparticles] which results in decreased expression of MAPRE2 mRNA (PMID 21641980)
- [Succimer binds to Magnetite Nanoparticles] which results in increased expression of MARCKS mRNA (PMID 21641980)
- [Succimer binds to Magnetite Nanoparticles] which results in increased expression of MARCKSL1 mRNA (PMID 21641980)
- [Succimer binds to Magnetite Nanoparticles] which results in decreased expression of MARVELD1 mRNA (PMID 21641980)
- [Succimer co-treated with Magnetite Nanoparticles] results in decreased expression of MATR3 mRNA (PMID 26378955)
- [Succimer co-treated with Magnetite Nanoparticles] results in decreased expression of MBNL2 mRNA (PMID 26378955)
- [Succimer co-treated with Magnetite Nanoparticles] results in increased expression of MBNL3 mRNA (PMID 26378955)
- [Succimer binds to Magnetite Nanoparticles] which results in decreased expression of MBTD1 mRNA (PMID 21641980)
- [Succimer co-treated with Magnetite Nanoparticles] affects the expression of MBTD1 mRNA (PMID 26378955)
- [Succimer binds to Magnetite Nanoparticles] which results in increased expression of MCHR1 mRNA (PMID 21641980)
- [Succimer binds to Magnetite Nanoparticles] which results in increased expression of MCOLN2 mRNA (PMID 21641980)
- [Succimer co-treated with Magnetite Nanoparticles] results in increased expression of MDM2 mRNA (PMID 26378955)
- [Succimer co-treated with Magnetite Nanoparticles] results in increased expression of MECOM mRNA (PMID 26378955)
- [Succimer binds to Magnetite Nanoparticles] which results in decreased expression of MECP2 mRNA (PMID 21641980)
- [Succimer binds to Magnetite Nanoparticles] which results in decreased expression of MED13 mRNA (PMID 21641980)
- [Succimer binds to Magnetite Nanoparticles] which results in decreased expression of MEF2A mRNA (PMID 21641980)
- [Succimer binds to Magnetite Nanoparticles] which results in decreased expression of MEF2C mRNA (PMID 21641980)
- [Succimer binds to Magnetite Nanoparticles] which results in increased expression of MESP2 mRNA (PMID 21641980)
- [Succimer binds to Magnetite Nanoparticles] which results in increased expression of MFAP3L mRNA (PMID 21641980)
- [Succimer binds to Magnetite Nanoparticles] which results in decreased expression of MFSD11 mRNA (PMID 21641980)
- [Succimer binds to Magnetite Nanoparticles] which results in increased expression of MFSD2 mRNA (PMID 21641980)
- [Succimer binds to Magnetite Nanoparticles] which results in decreased expression of MGA mRNA (PMID 21641980)
- [Succimer co-treated with Magnetite Nanoparticles] results in decreased expression of MGAT4A mRNA (PMID 26378955)
- [Succimer binds to Magnetite Nanoparticles] which results in increased expression of MGST2 mRNA (PMID 21641980)
- [Succimer binds to Magnetite Nanoparticles] which results in decreased expression of MIA3 mRNA (PMID 21641980)
- [Succimer co-treated with Magnetite Nanoparticles] results in decreased expression of MICAL2 mRNA (PMID 26378955)
- [Succimer binds to Magnetite Nanoparticles] which results in increased expression of MICALL2 mRNA (PMID 21641980)
- [Succimer co-treated with Magnetite Nanoparticles] affects the expression of MICALL2 mRNA (PMID 26378955)
- [Succimer co-treated with Magnetite Nanoparticles] results in increased expression of MID1 mRNA (PMID 26378955)
